PAP3
Organism: Arabidopsis thaliana
Protein name: Purple acid phosphatase 3

Receptors in cell-cell communication lists:
1. AAP3 (Amino acid permease 3): listed by PlantPhoneDB; from IntAct; from BIOGRID
2. AAP5 (Amino acid permease 5): listed by PlantPhoneDB; from IntAct; from BIOGRID
3. AGB1: listed by PlantPhoneDB; from IntAct; from BIOGRID
4. AT1G07550: listed by PlantPhoneDB; from IntAct
5. AT1G12460: listed by PlantPhoneDB; from IntAct
6. AT1G61370: listed by PlantPhoneDB; from IntAct
7. AT1G61610: listed by PlantPhoneDB; from IntAct
8. AT2G19130: listed by PlantPhoneDB; from IntAct
9. AT2G23200: listed by PlantPhoneDB; from IntAct
10. AT2G23450: listed by PlantPhoneDB; from IntAct
11. AT2G28960: listed by PlantPhoneDB; from IntAct
12. AT2G41820: listed by PlantPhoneDB; from IntAct
13. AT3G02880: listed by PlantPhoneDB; from IntAct
14. AT3G45430: listed by PlantPhoneDB; from IntAct
15. AT3G49190: listed by PlantPhoneDB; from IntAct
16. AT3G59740: listed by PlantPhoneDB; from IntAct
17. AT4G20390: listed by PlantPhoneDB; from IntAct
18. AT4G31110: listed by PlantPhoneDB; from IntAct
19. AT4G31250: listed by PlantPhoneDB; from IntAct
20. AT4G37220: listed by PlantPhoneDB; from IntAct
21. AT5G10530: listed by PlantPhoneDB; from IntAct
22. AT5G12420: listed by PlantPhoneDB; from IntAct
23. AT5G16590: listed by PlantPhoneDB; from IntAct; from BIOGRID
24. AT5G16900: listed by PlantPhoneDB; from IntAct
25. AT5G24010: listed by PlantPhoneDB; from IntAct
26. AT5G49760: listed by PlantPhoneDB; from IntAct
27. AT5G49770: listed by PlantPhoneDB; from IntAct
28. AT5G59700: listed by PlantPhoneDB; from IntAct
29. BIR1: listed by PlantPhoneDB; from IntAct; from BIOGRID
30. CEV1: listed by PlantPhoneDB; from IntAct; from BIOGRID
31. CNGC1 (Cyclic nucleotide-gated ion channel 1): listed by PlantPhoneDB; from IntAct; from BIOGRID
32. CNGC19 (Putative cyclic nucleotide-gated ion channel 19): listed by PlantPhoneDB; from IntAct; from BIOGRID
33. CNGC5 (Probable cyclic nucleotide-gated ion channel 5): listed by PlantPhoneDB; from IntAct; from BIOGRID
34. CNGC6 (Probable cyclic nucleotide-gated ion channel 6): listed by PlantPhoneDB; from IntAct; from BIOGRID
35. CPK7 (Calcium-dependent protein kinase 7): listed by PlantPhoneDB; from IntAct; from BIOGRID
36. CRK13 (Cysteine-rich receptor-like protein kinase 13): listed by PlantPhoneDB; from IntAct; from BIOGRID
37. CRK14 (Cysteine-rich receptor-like protein kinase 14): listed by PlantPhoneDB; from IntAct; from BIOGRID
38. CRK19 (Cysteine-rich receptor-like protein kinase 19): listed by PlantPhoneDB; from IntAct; from BIOGRID
39. CRK39 (Putative cysteine-rich receptor-like protein kinase 39): listed by PlantPhoneDB; from IntAct; from BIOGRID
40. HEXO3 (Beta-hexosaminidase 3): listed by PlantPhoneDB; from STRING
41. HSL2 (LRR receptor-like serine/threonine-protein kinase HSL2): listed by PlantPhoneDB; from IntAct; from BIOGRID
42. KUP6: listed by PlantPhoneDB; from IntAct; from BIOGRID
43. LECRKA4.1: listed by PlantPhoneDB; from IntAct; from BIOGRID
44. LHT2 (Lysine histidine transporter 2): listed by PlantPhoneDB; from IntAct; from BIOGRID
45. NRT1.9: listed by PlantPhoneDB; from IntAct
46. NRT1:2: listed by PlantPhoneDB; from IntAct; from BIOGRID
47. PRK4 (Pollen receptor-like kinase 4): listed by PlantPhoneDB; from IntAct
48. RFO1: listed by PlantPhoneDB; from IntAct; from BIOGRID
49. RLP30 (Receptor-like protein 30): listed by PlantPhoneDB; from IntAct; from BIOGRID
50. SWEET7 (Bidirectional sugar transporter SWEET7): listed by PlantPhoneDB; from IntAct
51. SWEET9 (Bidirectional sugar transporter SWEET9): listed by PlantPhoneDB; from IntAct